Pathway: glycine biosynthesis
Organism: Variovorax paradoxus (strain S110)

Class: Amino-acid biosynthesis

Sub-pathway: glycine from L-serine
Step 1 of 1: Serine hydroxymethyltransferase, gene glyA (Vapar_3100), UniProt C5CPY0, EC 2.1.2.1
  (6R)-5,10-methylene-5,6,7,8-tetrahydrofolate + glycine + H2O = (6S)-5,6,7,8-tetrahydrofolate + L-serine [RHEA:15481]
  Cofactors: pyridoxal 5'-phosphate
  Location: Cytoplasm
  Evidence for the pathway: by sequence model
